2-Amino-3,8-dimethyl-3H-imidazo[4,5-f]quinoxaline
Organism: Homo sapiens

Receptors in cell-cell communication lists:
- ESR1 (Estrogen receptor): listed by MetaLinksDB; metabolite inhibition; score 700